A drug

[Properties]
- Component: Bordetella pertussis defense antigen, Diphtheria toxoid, Tetanus toxoid adsorbed, Inactivated poliovirus, Haemophilus influenzae type b oligosaccharide

[Efficacy]
- Active immunization

This drug is Adsorbed diphtheria-purified pertussis-tetanus-inactivate polio-haemophilus type b conjugate combined vaccine.
KEGG drug D12585
Also called: Gobik (TN); Pentacel (TN); Quintovac (TN)

[Classification]
- Anatomical Therapeutic Chemical (ATC) classification > J ANTIINFECTIVES FOR SYSTEMIC USE > J07 VACCINES > J07C BACTERIAL AND VIRAL VACCINES, COMBINED > J07CA Bacterial and viral vaccines, combined > J07CA05 Diphtheria-hepatitis b-pertussis-tetanus
- Therapeutic category of drugs in Japan > 6  Agents against pathologic organisms and parasites > 63  Biological preparations > 636  Mixed biological preparations > 6361  Vaccine and toxoid mixtures
- New drug approvals in Japan [br08318.html] > Drugs with new active ingredients

[Comment]
- Therapeutic category: 6361
- ATC code: J07CA05
- Product: D12585<JP/US>

[Cross-references]
- PubChem: 497620998
